# Citrus aurantium fruit Drug Metabolism (SMP0130307)

Organism: Homo sapiens
Category: Metabolite Pathway / Metabolic

## Compounds and other labels in the diagram
Amino acids; Protein